Target: RWDD3
Organism: Homo sapiens
Identifier: Q9Y3V2
Protein name: RWD domain-containing protein 3

Regulation collected from pathway and interaction resources:
- Binding partners, no direction known: NFKBIA [HPRD, SPIKE; PMID 17956732]; UBE2I [HINT, IntAct, SPIKE; PMID 17956732, 25918163]

Intercellular roles and location: intracellular